Organism: Homo sapiens
Source: DisGeNet, disease

Members (3):
- RPL27A, SCN8A, SNX14

Category: Cerebellar Ataxia